Reaction: PMF (MNXM01) [side 1] + 1(F)-beta-D-fructosylsucrose (MNXM6568) [side 2] = PMF (MNXM01) [side 2] + 1(F)-beta-D-fructosylsucrose (MNXM6568) [side 1]
Mass and charge balanced. Transport between compartments.

The same reaction in each source database:
- ModelSEED: H+ [inside] + 1F-beta-D-Fructosylsucrose [outside] = H+ [outside] + 1F-beta-D-Fructosylsucrose [inside]

Names: TRANS-RXNAVI-27596.ce.brachyexp.1-KESTOTRIOSE_1-KESTOTRIOSE

Source identifiers: ModelSEED rxn29826
MetaNetX MNXR179011
